A KEGG ortholog group

## Pathways
Neuroactive ligand signaling (map04082)
Cholinergic synapse (map04725)
Choline metabolism in cancer (map05231)

## Diseases
Congenital myasthenic syndrome (H00770)
Distal hereditary motor neuropathies (H00856)

## Functional classification
KEGG Orthology (KO) > Brite Hierarchies > Protein families: signaling and cellular processes > Transporters
Transporters > Solute carrier family (SLC) > SLC5: Sodium glucose cotransporter

This ortholog is solute carrier family 5 (high affinity choline transporter), member 7.
KEGG ortholog K14387
Symbol: SLC5A7, CHT1

## Genes in model organisms
Homo sapiens (human): SLC5A7
Mus musculus (house mouse): Slc5a7
Drosophila melanogaster (fruit fly): ChT
Caenorhabditis elegans (nematode): cho-1
Rattus norvegicus (rat): Slc5a7
Danio rerio (zebrafish): slc5a7a, 799259

## Cross-references
GO: 0005307
TC: 2.A.21.8

## References
Wright EM. Glucose transport families SLC5 and SLC50. Mol Aspects Med 34:183-96 (2013) doi:10.1016/j.mam.2012.11.002
